Mir106a (MGI:MGI:3619120)
Organism: Mus musculus
Type: Gene Ontology causal activity model

Annotated activities:
- Mir106a acts causally upstream of or within response to bacterium [expression pattern: PMID 24205035]
- Mir106a acts causally upstream of or within negative regulation of B cell apoptotic process [genetic interaction: PMID 18329372]
- Mir106a acts causally upstream of or within long-term synaptic potentiation [expression pattern: PMID 25858512]
- Mir106a acts causally upstream of or within cellular response to decreased oxygen levels [expression pattern: PMID 19147652]
- Mir106a acts causally upstream of or within cellular response to leukemia inhibitory factor [expression pattern: PMID 20439489]
- Mir106a acts causally upstream of or within negative regulation of apoptotic process [genetic interaction: PMID 18329372]
- Mir106a acts causally upstream of or within response to wounding [expression pattern: PMID 24205035]
Other statements:
- Mir106a (located in extracellular exosome) [direct assay: PMID 24205035]
- Mir106a (part of RISC complex) [direct assay: PMID 24205035]